TRNA-queuosine biosynthesis in Clostridium perfringens (strain ATCC 13124 / DSM 756 / JCM 1290 / NCIMB 6125 / NCTC 8237 / Type A)

Class: tRNA modification

Member: S-adenosylmethionine:tRNA ribosyltransferase-isomerase, gene queA (CPF_2202), UniProt Q0TP14, EC 2.4.99.17
  7-aminomethyl-7-carbaguanosine(34) in tRNA + S-adenosyl-L-methionine = epoxyqueuosine(34) in tRNA + adenine + L-methionine + 2 H(+) [RHEA:32155]
  Location: Cytoplasm
  Function: Transfers and isomerizes the ribose moiety from AdoMet to the 7-aminomethyl group of 7-deazaguanine (preQ1-tRNA) to give epoxyqueuosine (oQ-tRNA).
  Evidence for the pathway: by sequence model
Member: Queuine tRNA-ribosyltransferase, gene tgt (CPF_2201), UniProt Q0TP15, EC 2.4.2.29
  7-aminomethyl-7-carbaguanine + guanosine(34) in tRNA = 7-aminomethyl-7-carbaguanosine(34) in tRNA + guanine [RHEA:24104]
  Cofactors: Zn(2+)
  Evidence for the pathway: by sequence model
